Organism: Arabidopsis thaliana
Source: PlantGSEA

Genes (219):
AT1G63630, AT2G01600, AT1G03070, AGL49, AT4G34630, AT3G27880, BG5, EMB1303, AT2G42330, AGD11, CCR1, AT1G17790, AT1G75870, AT2G42030, BON3, AT1G54050, AT3G54130, AT2G25460, Hsp70b, BIP1, SRC2, ROF1, AT1G09575, ATAF1, SOUL-1,
HSP81-2, KIWI, AT5G44060, AT1G53210, DRIP1, MPK19, PRL, RPT5B, CXE18, AT1G47570, CEL3, AT4G32620, ACS6, DL1D, AT1G77220, PEX19-1, DET3, AT1G20220, BI1, AT3G25600, SAR1, CHR23, SDP1, AT5G65480, PAPS2,
AT3G04360, AT3G12050, OCT2, NAC062, SRO5, AT5G07810, CYP735A1, EIL1, AT1G76110, EDE1, AT4G28670, AT3G62010, AT5G25450, AT5G45350, AT5G63130, AT3G48440, HTA10, AT5G37230, AT4G29450, AT5G45700, AT5G10950, ATERDJ3A, PUB23, UBQ1, AT2G06040,
AT2G23120, PLDBETA1, AT1G14200, DDB2, BZIP28, ORP4C, AT3G04640, AT5G35320, AT3G10300, AT5G10695, AGP15, AT4G33940, AT3G26870, AT2G38500, AT3G15460, AT1G59910, AT2G33410, CYCB1;5, AT1G74450, AT3G13350, HSP90.1, AT1G50740, PUB22, AT1G31910, MAC5A,
AT3G14200, AT1G70590, UCP5, AT1G18540, AT2G42270, HSP17.4, PAO1, SKIP2, AT1G53540, AT1G66260, AT4G39860, AT2G41060, TIM17-2, AT1G59660, HSP17.6II, AT4G28290, LSU2, AT3G44050, AT5G61620, AT1G07210, AT5G35380, AT3G59680, AT1G13195, TIL, HSP101,
CP1, FER3, AT5G48570, HSP70, AT4G39610, NTF2B, ORTHL, AT2G25250, SNL1, BGLU14, GUT15, J3, PUB49, ROPGEF13, AT3G05770, AT5G63370, AT4G30490, BAG6, CYCA1;2, AT5G06370, AT5G66230, CHR1, AT3G53680, MOS11, GTE7,
ECT10, AT2G19440, AT2G17660, ORP3C, DREB2A, AT2G22600, AT4G24630, AT2G44200, UGE3, AT3G14075, AT5G16100, EXPA16, AT2G37470, RDUF1, GATL10, Fes1A, COX19-2, BGLU15, AT3G11880, HSP18.2, PMZ, AT1G59860, ATHSP22.0, Hsp81.4, AT3G19690,
AT3G07030, DIC2, SR45a, AT2G37540, HSPRO2, AT4G12980, AT5G18400, AT1G69840, INT4, AT3G19240, ACHT2, HIR1, ERF1-3, AT2G44310, AT4G16100, AT1G77250, AtCDC48B, AT1G67360, AT5G11680, BT2, SIRANBP, CPK17, BGLU12, AT5G19900, EIN3,
BETAG4, ADNT1, MMH-1, Hop3, AT2G29500, MBF1C, AT4G30390, AT1G76640, AT2G21430, DOT2, GTE2, AT1G56660, AT5G04760, AT5G19290, EBS5, HTA13, HSP17.6A, ALY1, AT2G20560

Up-regulated more than 1.6-fold  during PG (Table S2 PubmedID:18775970)

Gene list: WANG_DURING-PG_UP
Pollen germination, along with pollen tube growth, is an essential process for the reproduction of flowering plants. The germinating pollen with tip-growth characteristics provides an ideal model system for the study of cell growth and morphogenesis. As an essential step toward a detailed understanding of this important process, the objective of this study was to comprehensively analyze the transcriptome changes during pollen germination and pollen tube growth. Using Affymetrix Arabidopsis (Arabidopsis thaliana) atH1 Genome Arrays, this study is, to our knowledge, the first to show the changes in the transcriptome from desiccated mature pollen grains to hydrated pollen grains and then to pollen tubes of Arabidopsis. The number of expressed genes, either for total expressed genes or for specifically expressed genes, increased significantly from desiccated mature pollen to hydrated pollen and again to growing pollen tubes, which is consistent with the finding that pollen germination and tube growth were significantly inhibited in vitro by a transcriptional inhibitor. The results of Gene Ontology analyses showed that expression of genes related to cell rescue, transcription, signal transduction, and cellular transport was significantly changed, especially for up-regulation, during pollen germination and tube growth. In particular, genes of the calmodulin/calmodulin-like protein, cation/hydrogen exchanger, and heat shock protein families showed the most significant changes during pollen germination and tube growth. These results demonstrate that the overall transcription of genes, both in the number of expressed genes and in the levels of transcription, was increased. Furthermore, the appearance of many novel transcripts during pollen germination as well as tube growth indicates that these newly expressed genes may function in this complex process.
Authors: Liming Lai and Xijin Ge
Collection: Literature
